lysyltransferase
EC 2.3.2.3
Class: Transferases > Acyltransferases > Aminoacyltransferases
Systematic name: L-lysyl-tRNALys:phosphatidylglycerol 3-O-lysyltransferase
Also called: L-lysyl-tRNA:phosphatidylglycerol 3-O-lysyltransferase

Reaction
  L-lysyl-tRNALys + phosphatidylglycerol = tRNALys + 3-O-L-lysyl-1-O-phosphatidylglycerol

Reactions in KEGG
  L-Lysyl-tRNA + Phosphatidylglycerol <=> tRNA(Lys) + 3-O-L-Lysyl-1-O-phosphatidylglycerol (R03771)

Substrates
  L-lysyl-tRNA(Lys); phosphatidylglycerol

Products
  tRNA(Lys); 3-O-L-lysyl-1-O-phosphatidylglycerol

Orthologs
  phosphatidylglycerol lysyltransferase (mprF, fmtC, K14205)

History
  EC 2.3.2.3 created 1972, modified 2013

References
  Lennarz WJ et al. Substrate specificity of O-L-lysylphosphatidylglycerol synthetase. Enzymatic studies on the structure of O-L-lysylphosphatidylglycerol. Biochemistry 6:2307-12 (1967) PMID:6049461
